Target: LILRA3
Organism: Homo sapiens
Identifier: Q8N6C8
Protein name: Leukocyte immunoglobulin-like receptor subfamily A member 3

Regulation collected from pathway and interaction resources:
- BTN3A1 (Butyrophilin subfamily 3 member A1) acts on LILRA3 [Cellinker, Wojtowicz2020; PMID 32822567]
- BTNL8 (Butyrophilin-like protein 8) acts on LILRA3 [Cellinker, Wojtowicz2020; PMID 32822567]
- EPHA3 (Ephrin type-A receptor 3) acts on LILRA3 [Cellinker; PMID 32589946]
- HLA-C (HLA class I histocompatibility antigen, C alpha chain) acts on LILRA3 [Cellinker, Fantom5, Ramilowski2015, STRING, connectomeDB2020, iTALK; PMID 21270408]
- IL18BP (Interleukin-18-binding protein) acts on LILRA3 [Cellinker, Wojtowicz2020; PMID 32822567]
- IL6R (Interleukin-6 receptor subunit alpha) acts on LILRA3 [Cellinker, Wojtowicz2020; PMID 32822567]
- LILRB2 (Leukocyte immunoglobulin-like receptor subfamily B member 2) acts on LILRA3 [Cellinker, Wojtowicz2020; PMID 32822567]
- PILRA (Paired immunoglobulin-like type 2 receptor alpha) acts on LILRA3 [Cellinker, Wojtowicz2020; PMID 32822567]
- SEMA3G (Semaphorin-3G) acts on LILRA3 [Cellinker, Wojtowicz2020; PMID 32822567]
- TNFRSF12A (Tumor necrosis factor receptor superfamily member 12A) acts on LILRA3 [Cellinker, Wojtowicz2020; PMID 32822567]
- Binding partners, no direction known: EWSR1 [HPRD, SPIKE; PMID 16189514, 16713569]

Intercellular roles and location: adhesion, cell adhesion, cell surface, extracellular, intracellular, plasma membrane, plasma membrane transmembrane, receptor, secreted, transmembrane